Pathway figure: Synergistic effects of metformin with liraglutide against endothelial dysfunction through GLP-1 receptor and PKA signalling pathway
Paper: Synergistic effects of metformin with liraglutide against endothelial dysfunction through GLP-1 receptor and PKA signalling pathway. Jing Ke, et al. Sci Rep. 2017;7:41085. PMC5286534, Figure 7
Text mining of the figure suggests these Homo sapiens genes: PRKAG3, PRKAG2, PRKAR2B, PRKAA1, PRKAB1, PRKAR2A, GLP1R, PRKAA2, PRKAR1B, PRKACA, PRKAR1A, PRKAB2, PRKACB, PRKACG, NOS3, PRKAG1

Caption: Palmitic acid (PA)-induced endothelial dysfunction is characterized by increased ROS production, decreased NO level and reduced eNOS phosphorylation. Treatment with metformin or liraglutide alone can prevent endothelial cells from the PA-induced dysfunction. Combination treatment with metformin and liraglutide has a synergistic effect on the PA-induced endothelial dysfunction. In addition, metformin upregulates GLP-1R and its downstream PKA signalling, which may account for its synergistic protective effects with liraglutide in the PA-impaired endothelial cells. Metformin may also activate PKA signalling in a GLP-1R-independent manner. The above effects of metformin are mediated via AMPK pathway. The red arrows denote our novel findings in the present study.
